MNXR169306: reaction in the MetaNetX namespace

Reaction: CMP (MNXM1103302) + a ganglioside GT1a (MNXM162656) + H(+) (MNXM1) = CMP-N-acetyl-beta-neuraminate (MNXM1103953) + a ganglioside GD1a (MNXM147033)
Mass and charge balanced.
Compounds:
- CMP (MNXM1103302; chebi:60377), C9H12N3O8P, charge -2, SMILES NC1=NC(=O)N([C@@H]2O[C@H](COP(=O)([O-])[O-])[C@@H](O)[C@H]2O)C=C1
- a ganglioside GT1a (MNXM162656; chebi:90501), C63H98N5O47*2, charge -3, SMILES [*]C(=O)N[C@@H](CO[C@@H]1O[C@H](CO)[C@@H](O[C@@H]2O[C@H](CO)[C@H](O[C@@H]3O[C@H](CO)[C@H](O)[C@H](O[C@@H]4O[C@H](CO)[C@H](O)[C@H](O[C@]5(C(=O)[O-])C[C@H](O)[C@@H](NC(C)=O)[C@H]([C@H](O)[C@@H](CO)O[C@]6(C(=O)[O-])C[C@H](O)[C@@H](NC(C)=O)[C@H]([C@H](O)[C@H](O)CO)O6)O5)[C@H]4O)[C@H]3NC(C)=O)[C@H](O[C@]3(C(=O)[O-])C[C@H](O)[C@@H](NC(C)=O)[C@H]([C@H](O)[C@H](O)CO)O3)[C@H]2O)[C@H](O)[C@H]1O)[C@@H]([*])O
- H(+) (MNXM1; mnx:PROTON), H, charge 1, SMILES [H+]
- CMP-N-acetyl-beta-neuraminate (MNXM1103953; chebi:57812), C20H29N4O16P, charge -2, SMILES CC(=O)N[C@H]1[C@H]([C@H](O)[C@H](O)CO)O[C@](OP(=O)([O-])OC[C@H]2O[C@@H](N3C=CC(N)=NC3=O)[C@H](O)[C@@H]2O)(C(=O)[O-])C[C@@H]1O
- a ganglioside GD1a (MNXM147033; chebi:82637), C52H82N4O39*2, charge -2, SMILES [*]C(=O)N[C@@H](CO[C@@H]1O[C@H](CO)[C@@H](O[C@@H]2O[C@H](CO)[C@H](O[C@@H]3O[C@H](CO)[C@H](O)[C@H](O[C@@H]4O[C@H](CO)[C@H](O)[C@H](O[C@]5(C(=O)[O-])C[C@H](O)[C@@H](NC(C)=O)[C@H]([C@H](O)[C@H](O)CO)O5)[C@H]4O)[C@H]3NC(C)=O)[C@H](O[C@]3(C(=O)[O-])C[C@H](O)[C@@H](NC(C)=O)[C@H]([C@H](O)[C@H](O)CO)O3)[C@H]2O)[C@H](O)[C@H]1O)[C@@H]([*])O

The same reaction in each source database:
- Rhea 48912: a ganglioside GD1a + CMP-N-acetyl-beta-neuraminate = a ganglioside GT1a + CMP + H(+)
